Left side:
- glycyl-L-methionine [Gly-Met zwitterion]: CHEBI:74393; formula C7H14N2O3S, charge 0; SMILES CSCC[C@H](NC(=O)C[NH3+])C(=O)[O-]
- H2O [water]: CHEBI:15377; formula H2O, charge 0; SMILES O
Right side:
- L-methionine [L-methionine zwitterion]: CHEBI:57844; formula C5H11NO2S, charge 0; SMILES CSCC[C@H]([NH3+])C(=O)[O-]
- glycine [glycine zwitterion]: CHEBI:57305; formula C2H5NO2, charge 0; SMILES [NH3+]CC(=O)[O-]
Reaction SMILES (left to right): CSCC[C@H](NC(=O)C[NH3+])C(=O)[O-].[H]O[H]>>CSCC[C@H]([NH3+])C(=O)[O-].[NH3+]CC(=O)[O-]
Status: approved, chemically balanced.

These participants make up RHEA:37323: glycyl-L-methionine + H2O = L-methionine + glycine
Cross-references: MetaCyc RXN0-6974
